Nitroprusside
Macaca mulatta, Comparative Toxicogenomics Database, MeSH D009599

Effects on cell and tissue processes:
- Nitroprusside results in decreased regulation of blood pressure, in Blood Vessels (PMID 822698)
